SPOA0164 regulon
Oceanicola batsensis HTCC2597, RegPrecise 3

Regulator family: GntR/MocR
Regulator locus tag: OB2597_01522
Regulog: SPOA0164 - Rhodobacterales
Regulator type: Transcription factor
Size: 5 genes in 2 operons
Method: comparative genomics reconstruction; positions are relative to the first gene's start codon

Regulated operons:
Operon SPOA0164
  Site: TGGTACAGT-(17)-TCTGTACCT at -60 (score 8.9)
  SPOA0164 (OB2597_01522): Transcriptional regulator, GntR family
Operon OB2597_01527-fcbT1-fcbT2-fcbT3
  Site: AGGTACAGA-(17)-ACTGTACCA at -86 (score 8.9)
  OB2597_01527: Hydroxymethylglutaryl-CoA reductase (EC 1.1.1.34)
  fcbT1 (OB2597_01532): TRAP-type C4-dicarboxylate transport system, periplasmic component
  fcbT2 (OB2597_01537): TRAP-type C4-dicarboxylate transport system, small permease component
  fcbT3 (OB2597_01542): TRAP-type C4-dicarboxylate transport system, large permease component
